Reaction: 1,2,3-trihydroxybenzene + O2 = 2 H(+) + 4-oxalocrotonate
Mass and charge balanced.

The same reaction in each source database:
- ModelSEED: O2 + Pyrogallol = 2 H+ + 4-Oxalocrotonate

Names: 1,2,3-Trihydroxybenzene:oxygen 1,2-oxidoreductase (decyclizing); R03246; pyrogallol 1,2-oxygenase
EC numbers: 1.13.11.35 (pyrogallol 1,2-oxygenase)
Source identifiers: ModelSEED rxn02323
MetaNetX MNXR148068
